Class: enzyme

Ligands:
1. Approved drug: acalabrutinib (inhibitor, inhibition; pEC50 6.0; human)
2. Approved drug: ibrutinib (inhibitor, inhibition; pIC50 8.2; human; PMID 26641137)
3. Approved drug: pexidartinib (inhibitor, inhibition; pIC50 6.1; human; PMID 26222558)
4. 7-hydroxystaurosporine (inhibitor, inhibition; pIC50 7.3; human; PMID 15486189)
5. CCT196969 (inhibitor, inhibition; pIC50 7.7; human; PMID 25500121)
6. CCT241161 (inhibitor, inhibition; pIC50 8.5; human; PMID 25500121)
7. DDR1/2 inhibitor 5n (inhibitor, inhibition; pKd 6.7; human; PMID 30075624)
8. GSK2646264 (inhibitor, inhibition; pIC50 5.4; human; PMID 30249354)
9. JNJ-28312141 (inhibitor, inhibition; pIC50 7.1; human; PMID 19887542)
10. [this target] inhibitor (inhibitor, inhibition; pIC50 9.0; human; PMID 11012022)
11. PP1 (inhibitor, inhibition; pIC50 8.3; human; PMID 8557675)
12. PP2 (inhibitor, inhibition, family selective; pIC50 8.4; human; PMID 8557675)
13. SU6656 (inhibitor, inhibition; pIC50 6.8; human; PMID 17850214)
14. TAK-020 (inhibitor, inhibition; pIC50 6.0; human; PMID 34448571)
15. WH-4-023 (inhibitor, inhibition; pIC50 8.7; human; PMID 16884310)
16. ZAK inhibitor 6p (inhibitor, inhibition; pKd 6.8; human; PMID 31244114)
17. belizatinib (inhibitor, inhibition; pKd 7.6; human; PMID 22734674)
18. compound 19a [PMID: 21855335] (inhibitor, inhibition; pIC50 6.7; human; PMID 21855335)
19. compound 2 [PMID: 15546730] (inhibitor, inhibition; pIC50 9.0; human; PMID 15546730)
20. compound 23 [PMID: 17600705] (inhibitor, inhibition; pIC50 8.1; human; PMID 17600705)
21. compound 30 [PMID: 17280833] (inhibitor, inhibition; pIC50 8.3; human; PMID 17280833)
22. compound 36 [PMID: 21958547] (inhibitor, inhibition; pIC50 6.1; human; PMID 21958547)
23. compound 7 [PMID: 22464456] (inhibitor, inhibition; pIC50 7.4; human; PMID 22464456)
24. dorsomorphin (inhibitor, inhibition; pIC50 7.8; human; PMID 20932747)
25. eCF506 (inhibitor, inhibition, family selective; pIC50 9.3; human; PMID 27115835)
26. nefextinib (inhibitor, inhibition; pIC50 8.3; human)
27. neolymphostin A (inhibitor, inhibition; pKd 5.3; human; PMID 30380865)
28. saracatinib (inhibitor, inhibition; pIC50 8.4; human; PMID 17064066)
29. xiliertinib (inhibitor, inhibition; pIC50 6.8; human; PMID 28881608)

Target: LCK proto-oncogene, Src family tyrosine kinase
Family: Src family
Genes: human LCK; mouse Lck; rat Lck